Curated chemical-gene interactions, Comparative Toxicogenomics Database
Organism: Homo sapiens

The compound results in increased expression of mRNA:
- CYP2A6, CYP2B6, CYP3A4, NR1I3 (PMID 22310298)

The compound results in decreased activity of protein:
- ACHE (PMID 33844597)
- CYP3A4 (PMID 20307514)

The compound results in increased activity of protein:
- CYP2B6, CYP3A4 (PMID 22310298)

The compound metabolite results in decreased activity of protein:
- ACHE (PMID 33844597)

Interactions in context:
- CYP2B6 protein results in increased metabolism of the compound (PMID 20307514)
- CYP3A4 protein results in increased metabolism of and results in increased activity of the compound (PMID 20307514)
- Ketoconazole inhibits the reaction [CYP3A4 protein results in increased metabolism of the compound] (PMID 20307514)
- CYP3A5 protein results in increased metabolism of the compound (PMID 20307514)

Effects on cell and tissue processes:
- the compound results in decreased respiratory electron transport chain, in Kidney Tubules, Proximal, Cells, Cultured, Mitochondria (PMID 25926417)

Compound: carbosulfan (MeSH C035038)
